Reaction: CO2 (MNXM13) + 3 NADP(+) (MNXM5) + acyl carrier protein + Cis-hexadec-9-enoyl-[acyl-carrier protein] (n-C16:1) (MNXM89949) + 3 H2O (WATER) = myristoyl-[acyl-carrier protein] (MNXM728548) + carboxyacetyl-[acyl-carrier protein] (MNXM731937) + O2 (MNXM735438) + 3 NADPH (MNXM738702)
Not balanced or not checked.

The same reaction in each source database:
- BiGG: Acyl carrier protein + CO2 CO2 + 3 H2O H2O + Cis-hexadec-9-enoyl-[acyl-carrier protein] (n-C16:1) + 3 Nicotinamide adenine dinucleotide phosphate = 4 H+ + Malonyl-[acyl-carrier protein] + Myristoyl-ACP (n-C14:0ACP) + 3 Nicotinamide adenine dinucleotide phosphate - reduced + O2 O2

Names: Fatty acyl ACP synthase n C161ACP mitochondrial

Source identifiers: BiGG FAS161ACPm
MetaNetX MNXR99401
